2,4,6/3,5-pentahydroxycyclohexanone hydro-lyase
KEGG reaction R02782

[Equation]
2,4,6/3,5-Pentahydroxycyclohexanone <=> 3D-3,5/4-Trihydroxycyclohexane-1,2-dione + H2O

[Compounds]
  H2O (C00001, H2O)
  2,4,6/3,5-Pentahydroxycyclohexanone (C00691, C6H10O6)
  3D-3,5/4-Trihydroxycyclohexane-1,2-dione (C04287, C6H8O5)

[Substrate-product pairs]
  2,4,6/3,5-Pentahydroxycyclohexanone / 3D-3,5/4-Trihydroxycyclohexane-1,2-dione (RC00782)

[Pathways]
  Inositol phosphate metabolism (map00562)
  Metabolic pathways (map01100)
  Microbial metabolism in diverse environments (map01120)

[Enzymes]
  myo-inosose-2 dehydratase (EC 4.2.1.44)

[Orthologs]
  inosose dehydratase (iolE, K03335)

[Cross-references]
  RHEA: 14068
